ATP synthase subunit beta, mitochondrial (ATP5B, UniProt P06576)

Organism: Homo sapiens
EC: 3.6.3.14

Function
Mitochondrial membrane ATP synthase (F(1)F(0) ATP synthase or Complex V) produces ATP from ADP in the presence of a proton gradient across the membrane which is generated by electron transport complexes of the respiratory chain. F-type ATPases consist of two structural domains, F(1) - containing the extramembraneous catalytic core, and F(0) - containing the membrane proton channel, linked together by a central stalk and a peripheral stalk. During catalysis, ATP synthesis in the catalytic domain of F(1) is coupled via a rotary mechanism of the central stalk subunits to proton translocation. Subunits alpha and beta form the catalytic core in F(1). Rotation of the central stalk against the surrounding alpha(3)beta(3) subunits leads to hydrolysis of ATP in three separate catalytic sites on the beta subunits.

Transport
Adenosine diphosphate [Mitochondrial Matrix] + Hydrogen Ion [Mitochondrial Outer Membrane] => Adenosine triphosphate [Mitochondrial Matrix] + Hydrogen Ion [Mitochondrial Matrix]
Adenosine diphosphate [Mitochondrion] + Hydrogen Ion [Mitochondrion] => Adenosine triphosphate [Mitochondrion] + Hydrogen Ion [Cytosol]; enzyme in Mitochondrion